Causal activity model. Organism: Saccharomyces cerevisiae S288C.

1. activity of BIK1 [PMID 33752231]
   is causally upstream of or within microtubule nucleation [PMID 33752231]
2. activity of BIM1 [PMID 33752231]
   is causally upstream of or within microtubule nucleation [PMID 33752231]
3. activity of KIP3 [PMID 33752231]
   is causally upstream of or within microtubule nucleation [PMID 33752231]
4. activity of STU2 [PMID 33752231]
   is causally upstream of or within microtubule nucleation [PMID 33752231]
5. activity of VIK1 [PMID 33752231]
   is causally upstream of or within microtubule nucleation [PMID 33752231]

Gene products: BIK1, BIM1, KIP3, STU2, VIK1

Model: enabled by BIK1 Scer